CelR regulon
Streptomyces avermitilis MA-4680, RegPrecise 3

Biological process: Cellobiose utilization
Effector: Cellobiose
Regulator family: LacI
Regulator locus tag: SAV_5257
Regulog: CelR - Streptomycetaceae
Regulator type: Transcription factor
Regulation mode: repressor
Size: 14 genes in 10 operons
Method: comparative genomics reconstruction; positions are relative to the first gene's start codon

Regulated operons:
- bglC2. Site: CGATGGGAGCGCTTCCATGC at -88 (score 5.7). Genes: bglC2 (SAV_5253): Beta-glucosidase (EC 3.2.1.21).
- SCO7559. Site: CTCTGAGAGCGCTCTCAATT at -69 (score 5.4). Genes: SCO7559 (SAV_1053): Putative sugar hydrolase.
- SCO0716. Site: TTCAGAGAGCGCTCTCAGAC at -102 (score 5.1). Genes: SCO0716 (SAV_967): Putative glycosyl hydrolase.
- celA2-cbhA. Sites: CAGTGGGAGCGCTCCCATAT at -209 (score 6.3); CAGTGGGAGCGATTCCATCA at -66 (score 5.1). Genes: celA2 (SAV_1854): Predicted endo-1,4-beta-glucanase; cbhA (SAV_1853): 1,4-beta-cellobiohydrolase A (EC 3.2.1.91).
- lamA1. Site: TCTTGAGAGCGCTCTCAAGG at -60 (score 5.7). Genes: lamA1 (SAV_1764): Predicted endo-1,3-beta-glucanase.
- gunA. Site: AGGTGGGAGCGCTCCCATAT at 3 (score 5.9). Genes: gunA (SAV_2254): Endoglucanase A (EC 3.2.1.4).
- cbhB-celA3. Sites: TGATGGAATCGCTCCCACTG at -218 (score 5.1); ATATGGGAGCGCTCCCACTG at -75 (score 6.3). Genes: cbhB (SAV_1855): 1,4-beta-cellobiohydrolase B (EC 3.2.1.91); celA3 (SAV_1856): Predicted endo-1,4-beta-glucanase.
- cebE-cebF-cebG. Site: TTGTGGGAGCGCTCCCACGG at -134 (score 6.7). Genes: cebE (SAV_5256): Cellobiose specific ABC transporter, substrate-binding protein; cebF (SAV_5255): Cellobiose specific ABC transporter, permease protein 1; cebG (SAV_5254): Cellobiose specific ABC transporter, permease protein 2.
- celA1. Sites: TTTTGGGAGCGCTCCCAAGA at -220 (score 6.3); GAATGGGAGCGCTCCCACCT at -75 (score 5.9); TGATGGGAGCGCTCCCGAAC at -51 (score 5.5). Genes: celA1 (SAV_555): Endoglucanase (EC 3.2.1.4).
- celR. Site: CCGTGGGAGCGCTCCCACAA at -284 (score 6.7). Genes: celR (SAV_5257): Cellobiose utilization transcriptional regulator CelR, LacI family.
